# Transferred to 1.14.15.15
EC 1.14.13.15
Class: Oxidoreductases > Acting on paired donors, with incorporation or reduction of molecular oxygen > With NADH or NADPH as one donor, and incorporation of one atom of oxygen into the other donor

## Comment
- Transferred entry: cholestanetriol 26-monooxygenase. Now EC 1.14.15.15, cholestanetriol 26-monooxygenase.

## History
- EC 1.14.13.15 created 1976, modified 2005, modified 2012, deleted 2016
